Ast-487
Type: chemical
Organism: Homo sapiens
Identifier: CID:11409972

Targets:
1. Ast-487 (chemical) down-regulates the activity of FLT3 by chemical inhibition. PMID 22037378
2. Ast-487 (chemical) down-regulates the activity of KIT by chemical inhibition. PMID 22037378